ZBTB6: innate immunity interactions
Curated in InnateDB. Organism: Homo sapiens.

- ZBTB6 interacts with SAR1B (physical association). anti bait coimmunoprecipitation, epithelial cell, embryonic kidney cell line, PMID 26186194